MNXR116866: sphingolipid 4-desaturase

Reaction: an N-acyl-beta-D-glucosyl-(1<->1')-sphinganine (MNXM114351) + 2 a reduced b-type cytochrome (MNXM726611) + O2 (MNXM735438) = a beta-D-glucosyl-N-acylsphingosine (MNXM1371168) + 2 an oxidized b-type cytochrome (MNXM726594) + 2 H2O (WATER)
Not balanced or not checked.
Compounds:
- an N-acyl-beta-D-glucosyl-(1<->1')-sphinganine (MNXM114351; chebi:82919), C25H48NO8*, charge 0, SMILES [*]C(=O)N[C@@H](CO[C@@H]1O[C@H](CO)[C@@H](O)[C@H](O)[C@H]1O)[C@H](O)CCCCCCCCCCCCCCC
- a reduced b-type cytochrome (MNXM726611; metacycM:Cytochromes-B-Reduced), C34H30FeN4O4*, charge -2, SMILES [*][Fe-2]123N4C5=CC6=[N+]1C(=CC1=C(C=C)C(C)=C(C=C7C(C)=C(CCC(=O)[O-])C(=[N+]72)C=C4C(CCC(=O)[O-])=C5C)N13)C(C)=C6C=C
- O2 (MNXM735438; chebi:15379), O2, charge 0, SMILES O=O
- a beta-D-glucosyl-N-acylsphingosine (MNXM1371168; metacycM:Glucosyl-acyl-sphingosines), C25H46NO8*, charge 0, SMILES [*]C(=O)N[C@@H](CO[C@@H]1O[C@H](CO)[C@@H](O)[C@H](O)[C@H]1O)[C@H](O)/C=C/CCCCCCCCCCCCC
- an oxidized b-type cytochrome (MNXM726594; metacycM:Cytochromes-B-Oxidized), C34H30FeN4O4*, charge -1, SMILES [*][Fe-]123N4C5=CC6=[N+]1C(=CC1=C(C=C)C(C)=C(C=C7C(C)=C(CCC(=O)[O-])C(=[N+]72)C=C4C(CCC(=O)[O-])=C5C)N13)C(C)=C6C=C
- H2O (WATER; mnx:WATER), H2O, charge 0, SMILES [H]O[H]
EC numbers: 1.14.19.17 (sphingolipid 4-desaturase)

The same reaction in each source database:
- MetaCyc RXN-11341: a beta-D-glucosyl-N-acylsphinganine + dioxygen + 2 a ferrocytochrome b5 + 2 H+ => a beta-D-glucosyl-N-acylsphingosine + 2 a ferricytochrome b5 + 2 H2O
